Fortimicin biosynthesis in Micromonospora olivasterospora

Class: Antibiotic biosynthesis

Member: Fortimicin KH epimerase, gene fms11, UniProt Q08324, EC 5.-.-.-
  Function: Catalyzes the conversion of fortimicin KH to fortimicin KR.
